trans-7-carboxyhept-2-enoyl-coa (cpd16649) in ModelSEED biochemistry

formula C30H41N7O19P3S, charge -3, mass 928.0

Formed in:
- FAD + 2 H+ + 7-carboxyheptanoyl-coa <=> FADH2 + trans-7-carboxyhept-2-enoyl-coa (rxn12261)
Consumed in:
- H2O + trans-7-carboxyhept-2-enoyl-coa <=> 7-carboxy-3-hydroxyheptanoyl-coa (rxn12258)